Organism: Corynebacterium kroppenstedtii (strain DSM 44385 / JCM 11950 / CIP 105744 / CCUG 35717)

Member: Pup--protein ligase, gene pafA (ckrop_0910), UniProt C4LIK9, EC 6.3.1.19
  ATP + [prokaryotic ubiquitin-like protein]-L-glutamate + [protein]-L-lysine = ADP + phosphate + N(6)-([prokaryotic ubiquitin-like protein]-gamma-L-glutamyl)-[protein]-L-lysine.
  Function: Catalyzes the covalent attachment of the prokaryotic ubiquitin-like protein modifier Pup to the proteasomal substrate proteins, thereby targeting them for proteasomal degradation. This tagging system is termed pupylation. The ligation reaction involves the side-chain carboxylate of the C-terminal glutamate of Pup and the side-chain amino group of a substrate lysine.
  Evidence for the pathway: by sequence model
Member: Prokaryotic ubiquitin-like protein Pup, gene pup (ckrop_0911), UniProt C4LIL0
  Function: Protein modifier that is covalently attached to lysine residues of substrate proteins, thereby targeting them for proteasomal degradation. The tagging system is termed pupylation.
  Evidence for the pathway: by sequence model

Pathway: proteasomal Pup-dependent pathway (protein degradation) in Corynebacterium kroppenstedtii (strain DSM 44385 / JCM 11950 / CIP 105744 / CCUG 35717).
